6-trans-leukotriene B4 + reduced [NADPH--hemoprotein reductase] + O2 = 20-hydroxy-6-trans-leukotriene B4 + oxidized [NADPH--hemoprotein reductase] + H2O + H(+)
Rhea reaction RHEA:48676

Left side:
- 6-trans-leukotriene B4 [6-trans-leukotriene B4(1−)]: CHEBI:90723; formula C20H31O4, charge -1; SMILES CCCCC/C=C\C[C@@H](O)/C=C/C=C/C=C/[C@@H](O)CCCC(=O)[O-]
- reduced [NADPH--hemoprotein reductase]: GENERIC:11964; reactive part FMNH2 (CHEBI:57618)
- O2 [dioxygen]: CHEBI:15379; formula O2, charge 0; SMILES O=O
Right side:
- 20-hydroxy-6-trans-leukotriene B4 [20-hydroxy-6-trans-leukotriene B4(1−)]: CHEBI:90732; formula C20H31O5, charge -1; SMILES O=C([O-])CCC[C@H](O)/C=C/C=C/C=C/[C@H](O)C/C=C\CCCCCO
- oxidized [NADPH--hemoprotein reductase]: GENERIC:11965; reactive part FMN (CHEBI:58210)
- H2O [water]: CHEBI:15377; formula H2O, charge 0; SMILES O
- H(+) [hydron]: CHEBI:15378; formula H, charge 1; SMILES [H+]
Reaction SMILES (left to right): CCCCC/C=C\C[C@@H](O)/C=C/C=C/C=C/[C@@H](O)CCCC(=O)[O-].CC1=C(C)C=C2C(=C1)NC1=C(NC(=O)NC1=O)N2C[C@H](O)[C@H](O)[C@H](O)COP(=O)([O-])[O-].O=O>>O=C([O-])CCC[C@H](O)/C=C/C=C/C=C/[C@H](O)C/C=C\CCCCCO.CC1=C(C)C=C2C(=C1)/N=C1/C(=O)[N-]C(=O)N=C1N2C[C@H](O)[C@H](O)[C@H](O)COP(=O)([O-])[O-].[H]O[H].[H+]
Status: approved, chemically balanced.

Enzymes curated in Swiss-Prot (3 proteins, 2 organisms):
- Homo sapiens (Human): CYP4F2, Cytochrome P450 4F2 (P78329; physiological direction left-to-right; experimental; PMID:10833273)
- Rattus norvegicus (Rat): Cyp4f1, Cytochrome P450 4F1 (P33274; physiological direction left-to-right; experimental; PMID:10486137); Cyp4f4, Cytochrome P450 4F4 (P51869; physiological direction left-to-right; experimental; PMID:17418803, PMID:9344476)

Literature: PMID:9675028, PMID:9344476, PMID:10486137, PMID:10833273, PMID:17418803
